9,12-octadecadienoate 8-hydroperoxide 8S-isomerase
EC 5.4.4.6
Class: Isomerases > Intramolecular transferases > Transferring hydroxy groups
Systematic name: (8R,9Z,12Z)-8-hydroperoxyoctadeca-9,12-dienoate hydroxymutase [(7S,8S,9Z,12Z)-7,8-dihydroxyoctadeca-9,12-dienoate-forming]
Also called: 8-hydroperoxide isomerase (ambiguous); (8R,9Z,12Z)-8-hydroperoxy-9,12-octadecadienoate mutase ((7S,8S,9Z,12Z)-7,8-dihydroxy-9,12-octadecadienoate-forming)

## Reaction
- (8R,9Z,12Z)-8-hydroperoxyoctadeca-9,12-dienoate = (7S,8S,9Z,12Z)-7,8-dihydroxyoctadeca-9,12-dienoate

## Reactions in KEGG
- 8(R)-HPODE <=> (7S,8S)-DiHODE (R07062)

## Substrates
- (8R,9Z,12Z)-8-hydroperoxyoctadeca-9,12-dienoate

## Products
- (7S,8S,9Z,12Z)-7,8-dihydroxyoctadeca-9,12-dienoate

## Pathways
- Linoleic acid metabolism (map00591)

## Comment
- The enzyme contains heme. The bifunctional enzyme from Gaeumannomyces graminis catalyses the oxidation of linoleic acid to (8R,9Z,12Z)-8-hydroperoxyoctadeca-9,12-dienoate (cf. EC 1.13.11.60, linoleate 8R-lipoxygenase), which is then isomerized to (7S,8S,9Z,12Z)-5,8-dihydroxyoctadeca-9,12-dienoate [3].

## Orthologs
- linoleate 8R-lipoxygenase / 9,12-octadecadienoate 8-hydroperoxide 8S-isomerase (LDS, K17864)

## History
- EC 5.4.4.6 created 2011

## References
- Hamberg M et al. Sequential oxygenation of linoleic acid in the fungus Gaeumannomyces graminis: stereochemistry of dioxygenase and hydroperoxide isomerase reactions. Arch Biochem Biophys 309:77-80 (1994) PMID:8117115
- Su C et al. A protein radical and ferryl intermediates are generated by linoleate diol synthase, a ferric hemeprotein with dioxygenase and hydroperoxide isomerase activities. J Biol Chem 273:20744-51 (1998) PMID:9694817
- Su C and Oliw EH. Purification and characterization of linoleate 8-dioxygenase from the fungus Gaeumannomyces graminis as a novel hemoprotein. J Biol Chem 271:14112-8 (1996) PMID:8662736
